Fluvastatin
Rattus norvegicus, Comparative Toxicogenomics Database, MeSH D000077340

Fluvastatin results in decreased expression of mRNA:
- Ednra, Il1b (PMID 28951255)

Fluvastatin affects the expression of protein:
- Sgk1, Tgfb1 (PMID 16696316)

Fluvastatin results in increased activity of protein:
- Nr1i3 (PMID 15802384)

Fluvastatin results in decreased activity of protein:
- Pon1 (PMID 14668577)

Fluvastatin affects the expression of mRNA:
- Sgk1 (PMID 16696316)

Interactions in context:
- ABCC2 protein affects the transport of Fluvastatin (PMID 16026004)
- ABCC2 protein binds to and results in increased uptake of Fluvastatin analog (PMID 23562342)
- Fluvastatin analog inhibits the reaction [ABCC2 protein binds to and results in increased uptake of 5(6)-carboxy-2',7'-dichlorofluorescein] (PMID 23562342)
- Fluvastatin promotes the reaction [ABCC2 protein results in increased export of 5(6)-carboxy-2',7'-dichlorofluorescein] (PMID 24909372)
- Fluvastatin inhibits the reaction [bisphenol A results in increased phosphorylation of AKT1 protein] (PMID 35465754)
- Fluvastatin promotes the reaction [taxifolin inhibits the reaction [bisphenol A results in increased phosphorylation of AKT1 protein]] (PMID 35465754)
- taxifolin promotes the reaction [Fluvastatin inhibits the reaction [bisphenol A results in increased phosphorylation of AKT1 protein]] (PMID 35465754)
- Fluvastatin inhibits the reaction [bisphenol A results in increased expression of BAX protein] (PMID 35465754)
- Fluvastatin promotes the reaction [taxifolin inhibits the reaction [bisphenol A results in increased expression of BAX protein]] (PMID 35465754)
- taxifolin promotes the reaction [Fluvastatin inhibits the reaction [bisphenol A results in increased expression of BAX protein]] (PMID 35465754)
- Fluvastatin inhibits the reaction [bisphenol A results in decreased expression of BCL2 protein] (PMID 35465754)
- Fluvastatin promotes the reaction [taxifolin inhibits the reaction [bisphenol A results in decreased expression of BCL2 protein]] (PMID 35465754)
- taxifolin promotes the reaction [Fluvastatin inhibits the reaction [bisphenol A results in decreased expression of BCL2 protein]] (PMID 35465754)
- Fluvastatin inhibits the reaction [bisphenol A results in decreased expression of BECN1 protein] (PMID 35465754)
- Fluvastatin promotes the reaction [taxifolin inhibits the reaction [bisphenol A results in decreased expression of BECN1 protein]] (PMID 35465754)
- taxifolin promotes the reaction [Fluvastatin inhibits the reaction [bisphenol A results in decreased expression of BECN1 protein]] (PMID 35465754)
- Fluvastatin inhibits the reaction [bisphenol A results in increased expression of CASP3 protein] (PMID 35465754)
- Fluvastatin promotes the reaction [taxifolin inhibits the reaction [bisphenol A results in increased expression of CASP3 protein]] (PMID 35465754)
- taxifolin promotes the reaction [Fluvastatin inhibits the reaction [bisphenol A results in increased expression of CASP3 protein]] (PMID 35465754)
- Fluvastatin inhibits the reaction [bisphenol A results in decreased expression of CAT protein] (PMID 35465754)
- Fluvastatin promotes the reaction [taxifolin inhibits the reaction [bisphenol A results in decreased expression of CAT protein]] (PMID 35465754)
- taxifolin promotes the reaction [Fluvastatin inhibits the reaction [bisphenol A results in decreased expression of CAT protein]] (PMID 35465754)
- Fluvastatin inhibits the reaction [Puromycin Aminonucleoside results in increased expression of CCL2 mRNA] (PMID 16452496)
- Fluvastatin inhibits the reaction [bisphenol A results in decreased expression of FSHB protein] (PMID 35465754)
- Fluvastatin promotes the reaction [taxifolin inhibits the reaction [bisphenol A results in decreased expression of FSHB protein]] (PMID 35465754)
- taxifolin promotes the reaction [Fluvastatin inhibits the reaction [bisphenol A results in decreased expression of FSHB protein]] (PMID 35465754)
- Fluvastatin inhibits the reaction [bisphenol A results in decreased activity of G6PD protein] (PMID 35465754)
- Fluvastatin promotes the reaction [taxifolin inhibits the reaction [bisphenol A results in decreased activity of G6PD protein]] (PMID 35465754)
- taxifolin promotes the reaction [Fluvastatin inhibits the reaction [bisphenol A results in decreased activity of G6PD protein]] (PMID 35465754)
- Fluvastatin inhibits the reaction [bisphenol A results in decreased expression of GSR protein] (PMID 35465754)
- Fluvastatin promotes the reaction [taxifolin inhibits the reaction [bisphenol A results in decreased expression of GSR protein]] (PMID 35465754)
- taxifolin promotes the reaction [Fluvastatin inhibits the reaction [bisphenol A results in decreased expression of GSR protein]] (PMID 35465754)
- Fluvastatin inhibits the reaction [bisphenol A results in decreased expression of HMOX1 protein] (PMID 35465754)
- Fluvastatin promotes the reaction [taxifolin inhibits the reaction [bisphenol A results in decreased expression of HMOX1 protein]] (PMID 35465754)
- taxifolin promotes the reaction [Fluvastatin inhibits the reaction [bisphenol A results in decreased expression of HMOX1 protein]] (PMID 35465754)
- Fluvastatin inhibits the reaction [bisphenol A results in decreased expression of HSD17B1 protein] (PMID 35465754)
- Fluvastatin promotes the reaction [taxifolin inhibits the reaction [bisphenol A results in decreased expression of HSD17B1 protein]] (PMID 35465754)
- taxifolin promotes the reaction [Fluvastatin inhibits the reaction [bisphenol A results in decreased expression of HSD17B1 protein]] (PMID 35465754)
- Fluvastatin inhibits the reaction [bisphenol A results in decreased expression of HSD3B1 protein] (PMID 35465754)
- Fluvastatin promotes the reaction [taxifolin inhibits the reaction [bisphenol A results in decreased expression of HSD3B1 protein]] (PMID 35465754)
- taxifolin promotes the reaction [Fluvastatin inhibits the reaction [bisphenol A results in decreased expression of HSD3B1 protein]] (PMID 35465754)
- Fluvastatin inhibits the reaction [bisphenol A results in increased expression of IL18 protein] (PMID 35465754)
- Fluvastatin promotes the reaction [taxifolin inhibits the reaction [bisphenol A results in increased expression of IL18 protein]] (PMID 35465754)
- taxifolin promotes the reaction [Fluvastatin inhibits the reaction [bisphenol A results in increased expression of IL18 protein]] (PMID 35465754)
- Fluvastatin inhibits the reaction [bisphenol A results in decreased expression of LHB protein] (PMID 35465754)
- Fluvastatin promotes the reaction [taxifolin inhibits the reaction [bisphenol A results in decreased expression of LHB protein]] (PMID 35465754)
- taxifolin promotes the reaction [Fluvastatin inhibits the reaction [bisphenol A results in decreased expression of LHB protein]] (PMID 35465754)
- Fluvastatin inhibits the reaction [bisphenol A results in increased expression of MKI67 protein] (PMID 35465754)
- Fluvastatin promotes the reaction [taxifolin inhibits the reaction [bisphenol A results in increased expression of MKI67 protein]] (PMID 35465754)
- taxifolin promotes the reaction [Fluvastatin inhibits the reaction [bisphenol A results in increased expression of MKI67 protein]] (PMID 35465754)
- Fluvastatin inhibits the reaction [bisphenol A results in increased phosphorylation of MTOR protein] (PMID 35465754)
- Fluvastatin promotes the reaction [taxifolin inhibits the reaction [bisphenol A results in increased phosphorylation of MTOR protein]] (PMID 35465754)
- taxifolin promotes the reaction [Fluvastatin inhibits the reaction [bisphenol A results in increased phosphorylation of MTOR protein]] (PMID 35465754)
- Fluvastatin inhibits the reaction [bisphenol A results in decreased expression of NFE2L2 protein] (PMID 35465754)
- Fluvastatin promotes the reaction [taxifolin inhibits the reaction [bisphenol A results in decreased expression of NFE2L2 protein]] (PMID 35465754)
- taxifolin promotes the reaction [Fluvastatin inhibits the reaction [bisphenol A results in decreased expression of NFE2L2 protein]] (PMID 35465754)
- Fluvastatin inhibits the reaction [bisphenol A results in increased expression of NLRP3 protein] (PMID 35465754)
- Fluvastatin promotes the reaction [taxifolin inhibits the reaction [bisphenol A results in increased expression of NLRP3 protein]] (PMID 35465754)
- taxifolin promotes the reaction [Fluvastatin inhibits the reaction [bisphenol A results in increased expression of NLRP3 protein]] (PMID 35465754)
- [Fluvastatin co-treated with Valsartan] results in increased expression of NOS3 mRNA (PMID 28951255)
- Fluvastatin inhibits the reaction [Puromycin Aminonucleoside results in decreased expression of NPHS1 mRNA] (PMID 16452496)
- Fluvastatin inhibits the reaction [PON1 protein results in increased hydrolysis of Paraoxon] (PMID 14668577)
- Fluvastatin inhibits the reaction [PON1 protein results in increased hydrolysis of phenylacetic acid] (PMID 14668577)
- Fluvastatin inhibits the reaction [Puromycin Aminonucleoside results in increased expression of PPP1R12A protein modified form] (PMID 16452496)
- Fluvastatin inhibits the reaction [Puromycin Aminonucleoside results in increased expression of RHOA protein] (PMID 16452496)
- Fluvastatin inhibits the reaction [Puromycin Aminonucleoside results in increased expression of SPP1 mRNA] (PMID 16452496)
- Fluvastatin inhibits the reaction [bisphenol A results in increased expression of TGFB1 protein] (PMID 35465754)
- Fluvastatin promotes the reaction [taxifolin inhibits the reaction [bisphenol A results in increased expression of TGFB1 protein]] (PMID 35465754)
- taxifolin promotes the reaction [Fluvastatin inhibits the reaction [bisphenol A results in increased expression of TGFB1 protein]] (PMID 35465754)
- Fluvastatin inhibits the reaction [Puromycin Aminonucleoside results in increased expression of VIM mRNA] (PMID 16452496)

Effects on cell and tissue processes:
- Fluvastatin results in decreased bilirubin transport, in Hepatocytes, Cells, Cultured (PMID 24909372)
- Fluvastatin inhibits the reaction [Dietary Fats results in increased cholesterol biosynthetic process], in Liver (PMID 27369808)
- Fluvastatin results in decreased cholesterol biosynthetic process, in Lens, Crystalline, Cells, Cultured (PMID 34890705)
- [Fluvastatin results in decreased cholesterol biosynthetic process] which results in decreased abundance of Cholesterol, in Lens, Crystalline, Cells, Cultured (PMID 34890705)
- Fluvastatin results in increased cholesterol homeostasis, in Serum (PMID 28951255)
- [Fluvastatin results in increased cholesterol homeostasis] which results in decreased abundance of Cholesterol, in Serum (PMID 28951255)
- Fluvastatin results in increased establishment of cell polarity, in Hepatocytes, Cells, Cultured (PMID 24909372)
- Fluvastatin affects maintenance of lens transparency, in Lens, Crystalline, Cells, Cultured (PMID 34890705)
- Fluvastatin results in increased negative regulation of cell population proliferation, in Arteries, Muscle, Smooth, Vascular, Cells, Cultured (PMID 8216498)
- Fluvastatin results in increased negative regulation of cholesterol biosynthetic process, in Arteries, Muscle, Smooth, Vascular, Cells, Cultured (PMID 8216498)
- Fluvastatin promotes the reaction [Acetylcholine inhibits the reaction [Phenylephrine results in increased positive regulation of nitric oxide biosynthetic process]], in Aorta, Thoracic (PMID 28951255)
- Fluvastatin results in increased positive regulation of nitric oxide biosynthetic process, in Serum (PMID 28951255)
- Fluvastatin inhibits the reaction [bisphenol A results in decreased sperm motility], in Spermatozoa (PMID 35465754)
- Fluvastatin promotes the reaction [taxifolin inhibits the reaction [bisphenol A results in decreased sperm motility]], in Spermatozoa (PMID 35465754)
- taxifolin promotes the reaction [Fluvastatin inhibits the reaction [bisphenol A results in decreased sperm motility]], in Spermatozoa (PMID 35465754)
- Fluvastatin inhibits the reaction [[bisphenol A affects testosterone biosynthetic process] which results in decreased abundance of Testosterone], in Serum (PMID 35465754)
- Fluvastatin promotes the reaction [taxifolin inhibits the reaction [[bisphenol A affects testosterone biosynthetic process] which results in decreased abundance of Testosterone]], in Serum (PMID 35465754)
- taxifolin promotes the reaction [Fluvastatin inhibits the reaction [[bisphenol A affects testosterone biosynthetic process] which results in decreased abundance of Testosterone]], in Serum (PMID 35465754)
- Fluvastatin inhibits the reaction [Dietary Fats results in increased triglyceride biosynthetic process], in Liver (PMID 27369808)
- Fluvastatin results in increased triglyceride homeostasis, in Serum (PMID 28951255)
- [Fluvastatin results in increased triglyceride homeostasis] which results in decreased abundance of Triglycerides, in Serum (PMID 28951255)
